Organism: Mycolicibacterium smegmatis (strain ATCC 700084 / mc(2)155) (Mycobacterium smegmatis)

Member: Thiazole synthase, gene thiG (MSMEG_0793), UniProt A0QQL0, EC 2.8.1.10
  [ThiS sulfur-carrier protein]-C-terminal-Gly-aminoethanethioate + 2-iminoacetate + 1-deoxy-D-xylulose 5-phosphate = [ThiS sulfur-carrier protein]-C-terminal Gly-Gly + 2-[(2R,5Z)-2-carboxy-4-methylthiazol-5(2H)-ylidene]ethyl phosphate + 2 H2O + H(+) [RHEA:26297]
  Location: Cytoplasm
  Function: Catalyzes the rearrangement of 1-deoxy-D-xylulose 5-phosphate (DXP) to produce the thiazole phosphate moiety of thiamine. Sulfur is provided by the thiocarboxylate moiety of the carrier protein ThiS. In vitro, sulfur can be provided by H(2)S.
  Evidence for the pathway: by sequence model

Sub-pathway: thiamine phosphate from 4-amino-2-methyl-5-diphosphomethylpyrimidine and 4-methyl-5-(2-phosphoethyl)-thiazole
Step 1 of 1: Thiamine-phosphate synthase, gene thiE (MSMEG_0789), UniProt A0QQK7, EC 2.5.1.3
  2-[(2R,5Z)-2-carboxy-4-methylthiazol-5(2H)-ylidene]ethyl phosphate + 4-amino-2-methyl-5-(diphosphooxymethyl)pyrimidine + 2 H(+) = thiamine phosphate + CO2 + diphosphate [RHEA:47844]
  2-(2-carboxy-4-methylthiazol-5-yl)ethyl phosphate + 4-amino-2-methyl-5-(diphosphooxymethyl)pyrimidine + 2 H(+) = thiamine phosphate + CO2 + diphosphate [RHEA:47848]
  4-methyl-5-(2-phosphooxyethyl)-thiazole + 4-amino-2-methyl-5-(diphosphooxymethyl)pyrimidine + H(+) = thiamine phosphate + diphosphate [RHEA:22328]
  Cofactors: Mg(2+)
  Evidence for the pathway: by sequence model

Pathway: thiamine diphosphate biosynthesis (cofactor biosynthesis) in Mycolicibacterium smegmatis (strain ATCC 700084 / mc(2)155) (Mycobacterium smegmatis).
